mt-Tc (MGI:MGI:102490)
GO-CAM causal activity model. Organism: Mus musculus.

Annotated activities:
- mt-Tc acts causally upstream of or within translational elongation [PMID 7332926]
- mt-Tc has triplet codon-amino acid adaptor activity [PMID 7332926]
Other statements:
- mt-Tc (located in mitochondrion) [PMID 7332926]